Organism: Homo sapiens

Regulation collected from pathway and interaction resources:
- Binding partners, no direction known: KRTAP12-2 [HuRI, IntAct; PMID 32296183]

Intercellular roles and location: extracellular, intracellular, receptor, transmembrane, transporter

Target: SLC15A3
Identifier: Q8IY34
Protein name: Solute carrier family 15 member 3